# Oxygen (part 2 of 8)
KEGG compound C00007

Reactions:
  3-Hydroxy-2-methylpyridine-5-carboxylate + Oxygen + NADH + H+ <=> 2-(Acetamidomethylene)succinate + NAD+ (R03385, EC 1.14.13.242)
  3-Hydroxy-2-methylpyridine-5-carboxylate + Oxygen + NADPH + H+ <=> 2-(Acetamidomethylene)succinate + NADP+ (R03386, EC 1.14.13.242)
  Dehydroepiandrosterone + H+ + Oxygen + NADPH <=> 16alpha-Hydroxydehydroepiandrosterone + NADP+ + H2O (R03408, EC 1.14.14.1, 1.14.14.-)
  4-Hydroxy-2-quinolinecarboxylic acid + Oxygen + NADH + H+ <=> 7,8-Dihydro-7,8-dihydroxykynurenate + NAD+ (R03439, EC 1.14.99.2)
  4-Hydroxy-2-quinolinecarboxylic acid + Oxygen + NADPH + H+ <=> 7,8-Dihydro-7,8-dihydroxykynurenate + NADP+ (R03440, EC 1.14.99.2)
  4-Hydroxy-2-quinolinecarboxylic acid + Reduced acceptor + Oxygen <=> 7,8-Dihydro-7,8-dihydroxykynurenate + Acceptor (R03441, EC 1.14.99.2)
  N6,N6,N6-Trimethyl-L-lysine + 2-Oxoglutarate + Oxygen <=> (3S)-3-Hydroxy-N6,N6,N6-trimethyl-L-lysine + Succinate + CO2 (R03451, EC 1.14.11.8)
  3,9-Dihydroxypterocarpan + [Reduced NADPH---hemoprotein reductase] + Oxygen <=> 3,6,9-Trihydroxypterocarpan + [Oxidized NADPH---hemoprotein reductase] + H2O (R03452, EC 1.14.14.93)
  Biphenyl-2,3-diol + Oxygen <=> 2-Hydroxy-6-oxo-6-phenylhexa-2,4-dienoate (R03462, EC 1.13.11.39)
  1-Hydroxy-2-naphthoate + Oxygen <=> (3E)-4-(2-Carboxyphenyl)-2-oxobut-3-enoate (R03466, EC 1.13.11.38)
  1-Acyl-2-oleoyl-sn-glycero-3-phosphocholine + Oxygen + NADH + H+ <=> 1-Acyl-2-[(S)-12-hydroxyoleoyl]-sn-glycero-3-phosphocholine + NAD+ + H2O (R03476)
  3alpha,7alpha,12alpha,26-Tetrahydroxy-5beta-cholestane + Oxygen + 2 H+ + 2 Reduced adrenal ferredoxin <=> 3alpha,7alpha,12alpha-Trihydroxy-5beta-cholestan-26-al + 2 H2O + 2 Oxidized adrenal ferredoxin (R03507, EC 1.14.15.15)
  Phylloquinone + Reduced acceptor + Oxygen <=> Vitamin K1 epoxide + Acceptor + H2O (R03510, EC 1.14.99.20)
  Benzene + Oxygen + NADH + H+ <=> cis-1,2-Dihydrobenzene-1,2-diol + NAD+ (R03543, EC 1.14.12.3)
  Gallate + Oxygen <=> 2-Pyrone-4,6-dicarboxylate + H2O (R03549, EC 1.13.11.3)
  Gallate + Oxygen <=> (1E,3E)-4-Hydroxybuta-1,3-diene-1,2,4-tricarboxylate (R03550, EC 1.13.11.57, 1.13.11.8)
  Loganin + [Reduced NADPH---hemoprotein reductase] + Oxygen <=> Secologanin + [Oxidized NADPH---hemoprotein reductase] + 2 H2O (R03555, EC 1.14.19.62)
  Deoxyloganin + [Reduced NADPH---hemoprotein reductase] + Oxygen <=> Loganin + [Oxidized NADPH---hemoprotein reductase] + H2O (R03556, EC 1.14.14.85)
  Toluene + Oxygen + NADH + H+ <=> Toluene-cis-dihydrodiol + NAD+ (R03559, EC 1.14.12.11)
  Toluene + Oxygen + NADH + H+ <=> o-Cresol + NAD+ + H2O (R03560, EC 1.14.13.243)
  Toluene + Oxygen + NADPH + H+ <=> 3-Cresol + NADP+ + H2O (R03562, EC 1.14.13.-)
  3-Cresol + Oxygen + NADPH + H+ <=> 2,3-Dihydroxytoluene + NADP+ + H2O (R03566, EC 1.14.13.7)
  4-Cresol + Oxygen + NADPH + H+ <=> 4-Methylcatechol + NADP+ + H2O (R03568, EC 1.14.13.7)
  Eriodictyol + 2-Oxoglutarate + Oxygen <=> Luteolin + Succinate + CO2 + H2O (R03590, EC 1.14.20.5)
  o-Cresol + Oxygen + NADH + H+ <=> 2,3-Dihydroxytoluene + NAD+ + H2O (R03608, EC 1.14.13.243)
  Calcidiol + 2 Reduced adrenal ferredoxin + 2 H+ + Oxygen <=> Calcitriol + Oxidized adrenal ferredoxin + H2O (R03610, EC 1.14.15.18)
  Calcidiol + [Oxidized NADPH---hemoprotein reductase] + H2O <=> Vitamin D3 + [Reduced NADPH---hemoprotein reductase] + Oxygen (R03611, EC 1.14.14.24)
  Flavonoid + [Reduced NADPH---hemoprotein reductase] + Oxygen <=> 3'-Hydroxyflavonoid + [Oxidized NADPH---hemoprotein reductase] + H2O (R03615, EC 1.14.14.82)
  Linoleate + Oxygen <=> (9Z,11E)-(13S)-13-Hydroperoxyoctadeca-9,11-dienoic acid (R03626, EC 1.13.11.12, 1.13.11.33)
  Melatonin + Oxygen <=> Formyl-N-acetyl-5-methoxykynurenamine (R03628, EC 1.13.11.52)
  Melatonin + [Reduced NADPH---hemoprotein reductase] + Oxygen <=> 6-Hydroxymelatonin + [Oxidized NADPH---hemoprotein reductase] + H2O (R03629, EC 1.14.14.1)
  Phthalate + Oxygen + NADH + H+ <=> cis-4,5-Dihydroxycyclohexa-1(6),2-diene-1,2-dicarboxylate + NAD+ (R03630, EC 1.14.12.7)
  Taxifolin + Oxygen + NADH + H+ <=> 2,3-Dihydrogossypetin + NAD+ + H2O (R03637, EC 1.14.13.19)
  Taxifolin + Oxygen + NADPH + H+ <=> 2,3-Dihydrogossypetin + NADP+ + H2O (R03638, EC 1.14.13.19)
  Taxifolin + [Reduced NADPH---hemoprotein reductase] + Oxygen <=> Dihydromyricetin + [Oxidized NADPH---hemoprotein reductase] + H2O (R03639, EC 1.14.14.81)
  Eriodictyol + 2-Oxoglutarate + Oxygen <=> Taxifolin + Succinate + CO2 (R03640, EC 1.14.11.9)
  Hemoglobin + Oxygen <=> Oxyhemoglobin (R03682)
  Morphine + [Oxidized NADPH---hemoprotein reductase] + Formaldehyde + H2O <=> Codeine + [Reduced NADPH---hemoprotein reductase] + Oxygen (R03697, EC 1.14.14.1)
  Oripavine + 2-Oxoglutarate + Oxygen <=> Morphinone + Formaldehyde + Succinate + CO2 (R03698, EC 1.14.11.31)
  Albendazole + Oxygen + NADPH + H+ <=> Albendazole S-oxide + NADP+ + H2O (R03712, EC 1.14.13.32)
  Isocorypalmine + 2 Oxygen <=> Columbamine + 2 Hydrogen peroxide (R03722, EC 1.3.3.8)
  Octadecanal + Oxygen + 2 NADPH + 2 H+ <=> Heptadecane + Formate + H2O + 2 NADP+ (R03728, EC 4.1.99.5)
  Rifamycin B + Oxygen <=> Rifamycin O + Hydrogen peroxide (R03736, EC 1.10.3.6)
  (6S)-Hydroxyhyoscyamine + 2-Oxoglutarate + Oxygen <=> Scopolamine + Succinate + CO2 + H2O (R03737, EC 1.14.20.13)
  Pregnenolone + [Reduced NADPH---hemoprotein reductase] + Oxygen <=> 17alpha-Hydroxypregnenolone + [Oxidized NADPH---hemoprotein reductase] + H2O (R03783, EC 1.14.14.19)
  Pregnenolone + [Reduced NADPH---hemoprotein reductase] + Oxygen <=> 21-Hydroxypregnenolone + [Oxidized NADPH---hemoprotein reductase] + H2O (R03784, EC 1.14.14.16)
  (S)-Mandelate + Tetrahydropteridine + Oxygen <=> (S)-4-Hydroxymandelate + 4a-Hydroxy-5,6,7,8-tetrahydropteridine (R03794, EC 1.14.16.6)
  Gibberellin A44 diacid + 2-Oxoglutarate + Oxygen <=> Gibberellin A19 + Succinate + CO2 + H2O (R03806, EC 1.14.11.12)
  Gibberellin A19 + 2 2-Oxoglutarate + 2 Oxygen <=> Gibberellin A20 + 3 CO2 + 2 Succinate + H2O (R03807, EC 1.14.11.12)
  Gibberellin A20 + 2-Oxoglutarate + Oxygen <=> Gibberellin A29 + Succinate + CO2 (R03809, EC 1.14.11.13)
  L-Hyoscyamine + 2-Oxoglutarate + Oxygen <=> (6S)-Hydroxyhyoscyamine + Succinate + CO2 (R03812, EC 1.14.11.11)
  Linoleoyl-CoA + 2 Ferrocytochrome b5 + Oxygen + 2 H+ <=> gamma-Linolenoyl-CoA + 2 Ferricytochrome b5 + 2 H2O (R03814, EC 1.14.19.3)
  Reduced putidaredoxin + (+)-Camphor + Oxygen <=> (+)-exo-5-Hydroxycamphor + Oxidized putidaredoxin + H2O (R03818, EC 1.14.15.1)
  (S)-Reticuline + Oxygen <=> (S)-Scoulerine + Hydrogen peroxide (R03831, EC 1.21.3.3)
  (S)-Reticuline + [Reduced NADPH---hemoprotein reductase] + Oxygen <=> 1,2-Dehydroreticuline + [Oxidized NADPH---hemoprotein reductase] + 2 H2O (R03833, EC 1.14.19.54)
  (S)-Scoulerine + [Reduced NADPH---hemoprotein reductase] + Oxygen <=> (S)-Cheilanthifoline + [Oxidized NADPH---hemoprotein reductase] + 2 H2O (R03834, EC 1.14.19.65)
  (S)-cis-N-Methylcanadine + [Reduced NADPH---hemoprotein reductase] + Oxygen <=> Allocryptopine + [Oxidized NADPH---hemoprotein reductase] + H2O (R03842, EC 1.14.14.97)
  11beta-Hydroxyprogesterone + [Reduced NADPH---hemoprotein reductase] + Oxygen <=> Corticosterone + [Oxidized NADPH---hemoprotein reductase] + H2O (R03849, EC 1.14.14.16)
  11-Deoxycorticosterone + 2 Reduced ferredoxin + Oxygen + 2 H+ <=> Corticosterone + 2 Oxidized ferredoxin + H2O (R03851, EC 1.14.15.4)
  Leukotriene B4 + [Reduced NADPH---hemoprotein reductase] + Oxygen <=> 20-OH-Leukotriene B4 + [Oxidized NADPH---hemoprotein reductase] + H2O (R03866, EC 1.14.14.94)
  Methylmalonate + Hydrogen peroxide <=> (S)-Methylmalonate semialdehyde + Oxygen + H2O (R03871, EC 1.2.3.1)
  N-Acetylisatin <=> N-Acetylindoxyl + Oxygen (R03873, EC 1.7.3.2)
  Benzene-1,2,4-triol + Oxygen <=> 2-Maleylacetate (R03891, EC 1.13.11.37)
  N1-Acetylspermine + Oxygen + H2O <=> Spermidine + 3-Acetamidopropanal + Hydrogen peroxide (R03899, EC 1.5.3.13, 1.5.3.17)
  Latia luciferin + Reduced acceptor + 2 Oxygen <=> Oxidized Latia luciferin + hn + Formate + Acceptor + CO2 + H2O (R03907, EC 1.14.99.21)
  [Peptide]-glycine + 2 Ascorbate + Oxygen <=> [Peptide]-(2S)-2-hydroxyglycine + 2 Monodehydroascorbate + H2O (R03912, EC 1.14.17.3)
  20alpha,22beta-Dihydroxycholesterol + Oxygen + 2 Reduced adrenal ferredoxin + 2 H+ <=> 4-Methylpentanal + Pregnenolone + 2 H2O + 2 Oxidized adrenal ferredoxin (R03933, EC 1.14.15.6)
  2-Hydroxybiphenyl + Oxygen + NADH + H+ <=> Biphenyl-2,3-diol + NAD+ + H2O (R03964, EC 1.14.13.44)
  Pentachlorophenol + Oxygen + NADPH + H+ <=> Chloranil + Cl- + NADP+ + H2O (R03982, EC 1.14.13.50)
  2,4-Dichlorophenol + Oxygen + NADPH + H+ <=> 3,5-Dichlorocatechol + NADP+ + H2O (R03997, EC 1.14.13.20)
  Anthraniloyl-CoA + Oxygen + 2 NADH + 2 H+ <=> 2-Amino-5-oxocyclohex-1-enecarbonyl-CoA + H2O + 2 NAD+ (R03998, EC 1.14.13.40)
  Anthraniloyl-CoA + Oxygen + 2 NADPH + 2 H+ <=> 2-Amino-5-oxocyclohex-1-enecarbonyl-CoA + H2O + 2 NADP+ (R03999, EC 1.14.13.40)
  N-Acetylputrescine + H2O + Oxygen <=> N4-Acetylaminobutanal + Ammonia + Hydrogen peroxide (R04025, EC 1.4.3.4)
  N-Methylputrescine + Oxygen + H+ <=> 1-Methylpyrrolinium + Hydrogen peroxide + Ammonia (R04027, EC 1.4.3.21)
  Peptide tryptophan + Oxygen <=> Peptide formylkynurenine (R04032, EC 1.13.11.26)
  Photinus luciferin + Oxygen + ATP <=> Oxidized Photinus luciferin + hn + AMP + Diphosphate + CO2 (R04036, EC 1.13.12.7)
  2-Dehydro-D-glucose + Oxygen <=> 2-Dehydro-D-glucono-1,5-lactone + Hydrogen peroxide (R04048, EC 1.1.3.-)
  Anhydrotetracycline + Oxygen + NADPH + H+ <=> 5a,11a-Dehydrotetracycline + NADP+ + H2O (R04060, EC 1.14.13.38)
  Benzene-1,2,4-triol + Oxygen <=> 3-Hydroxy-cis,cis-muconate (R04061, EC 1.13.11.37)
  Cypridina luciferin + Oxygen <=> Oxidized Cypridina luciferin + hn + CO2 (R04063, EC 1.13.12.6)
  Imidazole-4-acetate + Oxygen + NADH + H+ <=> 4-Imidazolone-5-acetate + NAD+ + H2O (R04066, EC 1.14.13.5)
  Peptide L-aspartate + 2-Oxoglutarate + Oxygen <=> Peptide 3-hydroxy-L-aspartate + Succinate + CO2 (R04073, EC 1.14.11.16)
  Watasenia luciferin + Oxygen <=> Oxidized Watasenia luciferin + hn + CO2 (R04078, EC 1.13.12.8)
  1-Methylnicotinamide + Oxygen + H2O <=> N1-Methyl-4-pyridone-5-carboxamide + Hydrogen peroxide + H+ (R04085, EC 1.2.3.1)
  2,3-Dihydroxytoluene + Oxygen <=> 2-Hydroxy-6-keto-2,4-heptadienoate (R04089, EC 1.13.11.2, 1.13.11.-)
  (+)-Bornane-2,5-dione + Reduced FMN + Oxygen <=> 5-Oxo-1,2-campholide + FMN + H2O (R04102, EC 1.14.14.108)
  Naphthalene-1,2-diol + Oxygen <=> 2-Hydroxychromene-2-carboxylate (R04117, EC 1.13.11.56)
  [Reduced NADPH---hemoprotein reductase] + Fatty acid + Oxygen <=> alpha-Hydroxy fatty acid + [Oxidized NADPH---hemoprotein reductase] + H2O (R04121, EC 1.14.14.1)
  [Reduced NADPH---hemoprotein reductase] + Alkane + Oxygen <=> [Oxidized NADPH---hemoprotein reductase] + ROH + H2O (R04122, EC 1.14.14.1)
  2,6-Dihydroxypyridine + Oxygen + NADH + H+ <=> 2,3,6-Trihydroxypyridine + NAD+ + H2O (R04130, EC 1.14.13.10)
  Coproporphyrinogen III + 3 Oxygen <=> Coproporphyrin III + 3 Hydrogen peroxide (R04178, EC 1.3.3.15)
  cis-4-Hydroxy-D-proline + Oxygen <=> 1-Pyrroline-4-hydroxy-2-carboxylate + Hydrogen peroxide (R04221, EC 1.4.3.3)
  Protein lysine + H2O + Oxygen <=> [Protein]-(S)-2-amino-6-oxohexanoate + Ammonia + Hydrogen peroxide (R04239, EC 1.4.3.13)
  Leukotriene E4 + Oxygen + NADPH + H+ <=> 20-Hydroxyleukotriene E4 + NADP+ + H2O (R04256, EC 1.14.13.34)
  4-Chlorocatechol + Oxygen <=> 3-Chloro-cis,cis-muconate (R04258, EC 1.13.11.1)
  cis-3,4-Leucopelargonidin + 2-Oxoglutarate + Oxygen <=> Pelargonidin + Succinate + CO2 + 2 H2O (R04276, EC 1.14.20.4)
  3-O-Methylgallate + Oxygen <=> 2-Pyrone-4,6-dicarboxylate + Methanol (R04280, EC 1.13.11.8, 1.13.11.-)
  Dopamine + H2O + Oxygen <=> 3,4-Dihydroxyphenylacetaldehyde + Ammonia + Hydrogen peroxide (R04300, EC 1.4.3.21, 1.4.3.4)
  2 Juglone + Oxygen <=> 2 3,5-Dihydroxy-1,4-naphthoquinone (R04327, EC 1.17.3.4)
  Lathosterol + CO2 + 4 H2O + 3 NADP+ <=> Methostenol + 3 Oxygen + 3 NADPH + 3 H+ (R04328, EC 1.1.1.170, 1.1.1.270)
  p-Coumaroyl quinic acid + [Reduced NADPH---hemoprotein reductase] + Oxygen <=> Chlorogenate + [Oxidized NADPH---hemoprotein reductase] + H2O (R04342, EC 1.14.14.96)
  Linalool + [Reduced NADPH---hemoprotein reductase] + Oxygen <=> (6E)-8-Hydroxylinalool + [Oxidized NADPH---hemoprotein reductase] + H2O (R04366, EC 1.14.14.84)
  3-(2,3-Dihydroxyphenyl)propanoate + Oxygen <=> 2-Hydroxy-6-oxonona-2,4-diene-1,9-dioate (R04376, EC 1.13.11.16)
  Pregna-4,9(11)-diene-3,20-dione + Reduced acceptor + Oxygen <=> 9,11alpha-Epoxypregn-4-ene-3,20-dione + Acceptor + H2O (R04392, EC 1.14.99.24)
  Isocorypalmine + [Reduced NADPH---hemoprotein reductase] + Oxygen <=> (S)-Canadine + [Oxidized NADPH---hemoprotein reductase] + 2 H2O (R04400, EC 1.14.19.68)
  [eIF5A-precursor]-deoxyhypusine + Reduced acceptor + Oxygen <=> Protein N6-[(R)-4-amino-2-hydroxybutyl]-L-lysine + Acceptor + H2O (R04437, EC 1.14.99.29)
  N-Hydroxy-L-tyrosine + Oxygen + [Reduced NADPH---hemoprotein reductase] <=> N,N-Dihydroxy-L-tyrosine + [Oxidized NADPH---hemoprotein reductase] + H2O (R04460, EC 1.14.14.36)
  4,4-Dimethyl-5alpha-cholest-7-en-3beta-ol + 2 Ferrocytochrome b5 + Oxygen + 2 H+ <=> 4alpha-Hydroxymethyl-4beta-methyl-5alpha-cholest-7-en-3beta-ol + 2 Ferricytochrome b5 + H2O (R04501, EC 1.14.18.9)
  1-Methyl-4-phenyl-1,2,3,6-tetrahydropyridine + NADPH + H+ + Oxygen <=> 1-Methyl-4-phenyl-1,2,3,6-tetrahydropyridine N-oxide + NADP+ + H2O (R04523, EC 1.14.13.8)
  3-Hydroxy-4-hydroxymethyl-2-methylpyridine-5-carboxylate + Oxygen + NADPH + H+ <=> 2-(Hydroxymethyl)-3-(acetamidomethylene)succinate + NADP+ (R04570, EC 1.14.13.241)
  1-Alkyl-2-acylglycerophosphoethanolamine + 2 Ferrocytochrome b5 + Oxygen + 2 H+ <=> O-1-Alk-1-enyl-2-acyl-sn-glycero-3-phosphoethanolamine + 2 Ferricytochrome b5 + 2 H2O (R04571, EC 1.14.19.77)
  3,4-Dihydroxy-9,10-secoandrosta-1,3,5(10)-triene-9,17-dione + Oxygen <=> 3-Hydroxy-5,9,17-trioxo-4,5:9,10-disecoandrosta-1(10),2-dien-4-oate (R04597, EC 1.13.11.25)
  5-Amino-4-chloro-2-(2,3-dihydroxyphenyl)-3(2H)-pyridazinone + Oxygen <=> 5-Amino-4-chloro-2-(5-hydroxymuconoyl)-3(2H)-pyridazinone (R04602, EC 1.13.11.36)
  N-Methylhistamine + H2O + Oxygen <=> Methylimidazole acetaldehyde + Ammonia + Hydrogen peroxide (R04674, EC 1.4.3.22, 1.4.3.4)
  17alpha-Hydroxypregnenolone + [Reduced NADPH---hemoprotein reductase] + Oxygen <=> 17alpha,21-Dihydroxypregnenolone + [Oxidized NADPH---hemoprotein reductase] + H2O (R04675, EC 1.14.14.16)
  17alpha,20alpha-Dihydroxycholesterol + 2 Oxygen + 4 H+ + 4 Reduced adrenal ferredoxin <=> 17alpha-Hydroxypregnenolone + 4-Methylpentanal + 3 H2O + 4 Oxidized adrenal ferredoxin (R04676, EC 1.14.15.6)
  (S)-Cheilanthifoline + [Reduced NADPH---hemoprotein reductase] + Oxygen <=> Stylopine + [Oxidized NADPH---hemoprotein reductase] + 2 H2O (R04690, EC 1.14.19.64)
  (S)-N-Methylcoclaurine + Oxygen + Reduced acceptor <=> 3'-Hydroxy-N-methyl-(S)-coclaurine + H2O + Acceptor (R04693, EC 1.14.18.1)
  (S)-N-Methylcoclaurine + (R)-N-Methylcoclaurine + [Reduced NADPH---hemoprotein reductase] + Oxygen <=> Berbamunine + [Oxidized NADPH---hemoprotein reductase] + 2 H2O (R04694, EC 1.14.19.66)
  (R)-Reticuline + [Reduced NADPH---hemoprotein reductase] + Oxygen <=> Salutaridine + [Oxidized NADPH---hemoprotein reductase] + 2 H2O (R04696, EC 1.14.19.67)
  Protopine + [Reduced NADPH---hemoprotein reductase] + Oxygen <=> 6-Hydroxyprotopine + [Oxidized NADPH---hemoprotein reductase] + H2O (R04699, EC 1.14.14.98)
  (S)-cis-N-Methylstylopine + [Reduced NADPH---hemoprotein reductase] + Oxygen <=> Protopine + [Oxidized NADPH---hemoprotein reductase] + H2O (R04700, EC 1.14.14.97)
  Dihydrosanguinarine + [Reduced NADPH---hemoprotein reductase] + Oxygen <=> 10-Hydroxydihydrosanguinarine + [Oxidized NADPH---hemoprotein reductase] + H2O (R04702, EC 1.14.14.100)
  Dihydrosanguinarine + Oxygen + H+ <=> Sanguinarine + Hydrogen peroxide (R04703, EC 1.3.3.8, 1.5.3.12)
  Dihydrochelirubine + Oxygen + H+ <=> Chelirubine + Hydrogen peroxide (R04706, EC 1.5.3.12)
  Dihydrochelirubine + [Reduced NADPH---hemoprotein reductase] + Oxygen <=> 12-Hydroxydihydrochelirubine + [Oxidized NADPH---hemoprotein reductase] + H2O (R04708, EC 1.14.14.101)
  19-Hydroxyandrost-4-ene-3,17-dione + [Reduced NADPH---hemoprotein reductase] + Oxygen <=> 19-Oxoandrost-4-ene-3,17-dione + [Oxidized NADPH---hemoprotein reductase] + 2 H2O (R04759, EC 1.14.14.14)
  19-Hydroxytestosterone + [Reduced NADPH---hemoprotein reductase] + Oxygen <=> 19-Oxotestosterone + [Oxidized NADPH---hemoprotein reductase] + 2 H2O (R04761, EC 1.14.14.14)
  Dihydromacarpine + Oxygen + H+ <=> Macarpine + Hydrogen peroxide (R04768, EC 1.5.3.12)
  5-Cholestene + Oxygen + NADPH + H+ <=> 5,6beta-Epoxy-5beta-cholestane + NADP+ + H2O (R04789, EC 1.14.13.-)
  5-Cholestene + NADPH + Oxygen + H+ <=> 5,6alpha-Epoxy-5alpha-cholestane + NADP+ + H2O (R04790, EC 1.14.13.-)
  all-trans-zeta-Carotene + Reduced acceptor + Oxygen <=> all-trans-Neurosporene + 2 H2O + Acceptor (R04798, EC 1.3.5.6, 1.3.99.26)
  all-trans-zeta-Carotene + 2 Oxygen + 2 Reduced acceptor <=> Lycopene + 4 H2O + 2 Acceptor (R04799)
  all-trans-Neurosporene + Reduced acceptor + Oxygen <=> Lycopene + Acceptor + 2 H2O (R04800, EC 1.3.5.6, 1.3.99.26)
  beta-Zeacarotene + Oxygen + Reduced acceptor <=> gamma-Carotene + 2 H2O + Acceptor (R04803)
  3alpha,7alpha-Dihydroxy-5beta-cholestane + Oxygen + 2 H+ + 2 Reduced adrenal ferredoxin <=> 3alpha,7alpha,26-Trihydroxy-5beta-cholestane + H2O + 2 Oxidized adrenal ferredoxin (R04806, EC 1.14.15.15)
  3alpha,7alpha,12alpha-Trihydroxy-5beta-cholestane + Oxygen + 2 H+ + 2 Reduced adrenal ferredoxin <=> 3alpha,7alpha,12alpha,26-Tetrahydroxy-5beta-cholestane + H2O + 2 Oxidized adrenal ferredoxin (R04807, EC 1.14.15.15)
  7alpha-Hydroxycholest-4-en-3-one + [Reduced NADPH---hemoprotein reductase] + Oxygen <=> 4-Cholesten-7alpha,12alpha-diol-3-one + [Oxidized NADPH---hemoprotein reductase] + H2O (R04826, EC 1.14.14.139)
  17alpha,21-Dihydroxypregnenolone + 2 Reduced ferredoxin + Oxygen + 2 H+ <=> 11beta,17alpha,21-Trihydroxypregnenolone + 2 Oxidized ferredoxin + H2O (R04850, EC 1.14.15.4)
  21-Deoxycortisol + [Oxidized NADPH---hemoprotein reductase] + H2O <=> 11beta-Hydroxyprogesterone + [Reduced NADPH---hemoprotein reductase] + Oxygen (R04852, EC 1.14.14.19)
  20alpha-Hydroxycholesterol + [Reduced NADPH---hemoprotein reductase] + Oxygen <=> 17alpha,20alpha-Dihydroxycholesterol + [Oxidized NADPH---hemoprotein reductase] + H2O (R04853, EC 1.14.14.19)
  20alpha-Hydroxycholesterol + Oxygen + 2 Reduced adrenal ferredoxin + 2 H+ <=> 20alpha,22beta-Dihydroxycholesterol + H2O + 2 Oxidized adrenal ferredoxin (R04854, EC 1.14.15.6)
  22(R)-Hydroxycholesterol + Oxygen + 2 Reduced adrenal ferredoxin + 2 H+ <=> 20alpha,22beta-Dihydroxycholesterol + H2O + 2 Oxidized adrenal ferredoxin (R04855, EC 1.14.15.6)
  delta-(L-2-Aminoadipyl)-L-cysteinyl-D-valine + Oxygen <=> Isopenicillin N + 2 H2O (R04872, EC 1.21.3.1)
  2 5,6-Dihydroxyindole + Oxygen <=> 2 Indole-5,6-quinone + 2 H2O (R04884, EC 1.14.18.1)
  Indole-5,6-quinone + Oxygen <=> Eumelanin + H2O (R04886)
  3-Methoxytyramine + H2O + Oxygen <=> 3-Methoxy-4-hydroxyphenylacetaldehyde + Hydrogen peroxide + Ammonia (R04890, EC 1.4.3.4)
  L-Normetanephrine + H2O + Oxygen <=> 3-Methoxy-4-hydroxyphenylglycolaldehyde + Ammonia + Hydrogen peroxide (R04893, EC 1.4.3.4)
  L-Metanephrine + H2O + Oxygen <=> 3-Methoxy-4-hydroxyphenylglycolaldehyde + Hydrogen peroxide + Methylamine (R04894, EC 1.4.3.4)
  Eriodictyol + [Reduced NADPH---hemoprotein reductase] + Oxygen <=> Pentahydroxyflavanone + [Oxidized NADPH---hemoprotein reductase] + H2O (R04902, EC 1.14.14.81)
  5-Hydroxyindoleacetaldehyde + Oxygen + H2O <=> 5-Hydroxyindoleacetate + Hydrogen peroxide (R04904, EC 1.2.3.1)
  3-Hydroxykynurenamine + Oxygen <=> 4,8-Dihydroxyquinoline + Ammonia + Hydrogen peroxide (R04907, EC 1.4.3.4)
  5-Hydroxykynurenamine + H2O + Oxygen <=> 4,6-Dihydroxyquinoline + Ammonia + Hydrogen peroxide + H2O (R04908, EC 1.4.3.4)
  Quinoline-3,4-diol + Oxygen <=> Formylanthranilate + CO (R04915, EC 1.13.11.47)
  2-Hexaprenylphenol + Oxygen + NADPH <=> 2-Hexaprenyl-6-hydroxyphenol + NADP+ + H2O (R04980, EC 1.14.13.-)
  2-Octaprenylphenol + Oxygen + NADPH + H+ <=> 2-Octaprenyl-6-hydroxyphenol + NADP+ + H2O (R04987, EC 1.14.13.240)
  Cyanidin + Succinate + CO2 + 2 H2O <=> Leucocyanidin + 2-Oxoglutarate + Oxygen + H+ (R05036, EC 1.14.20.4)
  Delphinidin + Succinate + CO2 + 2 H2O <=> Leucodelphinidin + 2-Oxoglutarate + Oxygen + H+ (R05037, EC 1.14.20.4)
  Pentahydroxyflavanone + 2-Oxoglutarate + Oxygen <=> Dihydromyricetin + Succinate + CO2 (R05039, EC 1.14.11.9)
  Gibberellin A53 + 2-Oxoglutarate + Oxygen <=> Gibberellin A44 diacid + Succinate + CO2 (R05097, EC 1.14.11.12)
  Thebaine + 2-Oxoglutarate + Oxygen <=> Neopinone + Formaldehyde + Succinate + CO2 (R05126, EC 1.14.11.31)
  Thebaine + 2-Oxoglutarate + Oxygen <=> Oripavine + Formaldehyde + Succinate + CO2 (R05127, EC 1.14.11.32)
  Gla protein + Vitamin K1 epoxide + H2O <=> Gla protein precursor + Phylloquinol + CO2 + Oxygen (R05144, EC 4.1.1.90)
  Terephthalate + Oxygen + NADH + H+ <=> (3S,4R)-3,4-Dihydroxycyclohexa-1,5-diene-1,4-dicarboxylate + NAD+ (R05148, EC 1.14.12.15)
  6-Chlorobenzene-1,2,4-triol + Oxygen <=> 2-Chloromaleylacetate (R05153)
  4-Hydroxyquinoline + Oxygen + NADH + H+ <=> Quinoline-3,4-diol + NAD+ + H2O (R05154, EC 1.14.13.62)
  2-Methylquinoline-3,4-diol + Oxygen <=> N-Acetylanthranilate + CO (R05155, EC 1.13.11.48)
  2-Aminobenzenesulfonate + Oxygen + NADH + H+ <=> 3-Sulfocatechol + Ammonia + NAD+ (R05156, EC 1.14.12.14)
  Quinolin-2-ol + Oxygen + NADH + H+ <=> 2,5,6-Trihydroxy-5,6-dihydroquinoline + NAD+ (R05157, EC 1.14.12.16)
  Quinolin-2-ol + Oxygen + NADH + H+ <=> Quinolin-2,8-diol + NAD+ + H2O (R05158, EC 1.14.13.61)
  (S)-Coclaurine + (R)-N-Methylcoclaurine + [Reduced NADPH---hemoprotein reductase] + Oxygen <=> 2'-Norberbamunine + [Oxidized NADPH---hemoprotein reductase] + 2 H2O (R05210, EC 1.14.19.66)
  2 (R)-N-Methylcoclaurine + [Reduced NADPH---hemoprotein reductase] + Oxygen <=> Guattegaumerine + [Oxidized NADPH---hemoprotein reductase] + 2 H2O (R05215, EC 1.14.19.66)
  Precorrin 3A + Oxygen + NADH + H+ <=> Precorrin 3B + NAD+ + H2O (R05217, EC 1.14.13.83)
  Deacetylcephalosporin C + H2O + 2 Succinate + 2 CO2 <=> Penicillin N + 2 2-Oxoglutarate + 2 Oxygen (R05228)
  Deacetylcephalosporin C + Succinate + CO2 <=> Deacetoxycephalosporin C + 2-Oxoglutarate + Oxygen (R05229, EC 1.14.11.26)
  2,3-Dihydroxy-4'-chlorobiphenyl + Oxygen <=> 2-Hydroxy-6-oxo-6-(4'-chlorophenyl)-hexa-2,4-dienoate (R05245, EC 1.13.11.39)
  Hydroquinone + Oxygen <=> cis,cis-4-Hydroxymuconic semialdehyde (R05246, EC 1.13.11.66)
  p-Cumate + Oxygen + NADH + H+ <=> cis-2,3-Dihydroxy-2,3-dihydro-p-cumate + NAD+ (R05247, EC 1.14.12.25)
  2,3-Dihydroxy-p-cumate + Oxygen <=> 2-Hydroxy-3-carboxy-6-oxo-7-methylocta-2,4-dienoate (R05248, EC 1.13.11.-)
  Resorcinol + Oxygen + NADPH + H+ <=> Benzene-1,2,4-triol + NADP+ + H2O (R05249, EC 1.14.13.219)
  1,2,3-Trihydroxybenzene + NADP+ + H2O <=> Resorcinol + Oxygen + NADPH + H+ (R05250)
  1,1-Dichloro-2-(dihydroxy-4'-chlorophenyl)-2-(4'-chlorophenyl)ethylene + Oxygen <=> 6-Oxo-2-hydroxy-7-(4'-chlorophenyl)-3,8,8-trichloroocta-2E,4E,7E-trienoate (R05256, EC 1.13.11.-)
  2,3-Dihydroxy-1,1,1-trichloro-2,2-bis(4'-chlorophenyl)ethane + Oxygen <=> 6-Oxo-2-hydroxy-7-(4'-chlorophenyl)-3,8,8,8-tetrachloroocta-2E,4E-dienoate (R05257, EC 1.13.11.-)
  p-Benzoquinone + Nitrite + NADP+ + H2O <=> 4-Nitrophenol + Oxygen + NADPH + H+ (R05258, EC 1.14.13.167)
  Parathion + [Reduced NADPH---hemoprotein reductase] + Oxygen <=> Paraoxon + [Oxidized NADPH---hemoprotein reductase] + Sulfur + H2O (R05259, EC 1.14.14.1)
  DDT + Reduced acceptor + Oxygen <=> cis-2,3-Dihydrodiol 1,1,1-trichloro-2,2-bis(4'-chlorophenyl)ethane + Acceptor (R05260)
  4-Chlorobiphenyl + Oxygen + NADH + H+ <=> cis-2,3-Dihydro-2,3-dihydroxy-4'-chlorobiphenyl + NAD+ (R05261, EC 1.14.12.18)
  4-Chlorobiphenyl + Oxygen + NADPH + H+ <=> cis-2,3-Dihydro-2,3-dihydroxy-4'-chlorobiphenyl + NADP+ (R05262, EC 1.14.12.18)
  Biphenyl + Oxygen + NADH + H+ <=> cis-2,3-Dihydro-2,3-dihydroxybiphenyl + NAD+ (R05263, EC 1.14.12.18)
  Biphenyl + Oxygen + NADPH + H+ <=> cis-2,3-Dihydro-2,3-dihydroxybiphenyl + NADP+ (R05264, EC 1.14.12.18)
  4-Nitrocatechol + Oxygen + 3 H+ <=> Benzene-1,2,4-triol + Nitrite + H2O (R05265, EC 1.14.-.-)
  p-Cymene + Oxygen + 2 Reduced ferredoxin + 2 H+ <=> p-Cumic alcohol + 2 Oxidized ferredoxin + H2O (R05266, EC 1.14.15.25)
  6-Deoxyerythronolide B + 2 Reduced ferredoxin + 2 H+ + Oxygen <=> Erythronolide B + 2 Oxidized ferredoxin + H2O (R05270, EC 1.14.15.35)
  Vanillate + NAD+ + H2O <=> 4-Hydroxy-3-methoxy-benzaldehyde + Oxygen + NADH + H+ (R05273, EC 1.2.3.9)
  Vanillate + Oxygen + NADH + H+ <=> 3,4-Dihydroxybenzoate + NAD+ + H2O + Formaldehyde (R05274, EC 1.14.13.82)
  4-Sulfocatechol + Oxygen <=> 3-Sulfomuconate (R05278, EC 1.13.11.-)
  4-Aminobenzenesulfonate + Oxygen + 2 H+ <=> 4-Sulfocatechol + Ammonia (R05279, EC 1.14.12.-)
  3,4-Dihydroxybenzoate + Ammonia <=> 4-Aminobenzoate + Oxygen + 2 H+ (R05280, EC 1.14.12.-)
  Toluene-4-sulfonate + Oxygen + NADH + H+ <=> 4-Sulfobenzyl alcohol + NAD+ + H2O (R05281, EC 1.14.13.-)
  p-Xylene + Oxygen + 2 Reduced ferredoxin + 2 H+ <=> 4-Methylbenzyl alcohol + 2 Oxidized ferredoxin + H2O (R05288, EC 1.14.15.26)
  Toluate + Oxygen + NADH + H+ <=> cis-1,2-Dihydroxy-4-methylcyclohexa-3,5-diene-1-carboxylate + NAD+ (R05290, EC 1.14.12.-)
  Toluate + Oxygen + NADPH + H+ <=> cis-1,2-Dihydroxy-4-methylcyclohexa-3,5-diene-1-carboxylate + NADP+ (R05291, EC 1.14.12.-)
  Toluene-4-sulfonate + Oxygen + NADH + H+ <=> 4-Methylcatechol + Sulfite + NAD+ (R05294, EC 1.14.12.14, 1.14.12.-)
  4-Methylcatechol + Oxygen <=> 2-Hydroxy-5-methyl-cis,cis-muconic semialdehyde (R05295, EC 1.13.11.2)
  4-Methylcatechol + Oxygen <=> 3-Methyl-cis,cis-hexadienedioate (R05299, EC 1.13.11.1)
  Penicillin N + 2-Oxoglutarate + Oxygen <=> Deacetoxycephalosporin C + Succinate + CO2 + H2O (R05301, EC 1.14.20.1)
  O-Carbamoyl-deacetylcephalosporin C + 2-Oxoglutarate + Oxygen <=> 7a-Hydroxy-O-carbamoyl-deacetylcephalosporin C + Succinate + CO2 (R05302)
  L-Tryptophan + Oxygen <=> alpha,beta-Didehydrotryptophan + Hydrogen peroxide (R05317, EC 1.3.3.10)
  Taurine + 2-Oxoglutarate + Oxygen <=> Sulfite + Aminoacetaldehyde + Succinate + CO2 (R05320, EC 1.14.11.17)
  Tetradecanoyl-CoA + NADH + Oxygen + H+ <=> (E)-11-Tetradecenoyl-CoA + NAD+ + 2 H2O (R05321)
  Tetradecanoyl-CoA + NADH + Oxygen + H+ <=> (Z)-11-Tetradecenoyl-CoA + NAD+ + 2 H2O (R05322)
  N-Methylputrescine + Oxygen + H2O <=> 4-Methylaminobutanal + Hydrogen peroxide + Ammonia (R05334, EC 1.4.3.22)
  beta-Carotene + 2 Reduced acceptor + 2 Oxygen <=> Echinenone + 2 Acceptor + 3 H2O (R05345, EC 1.14.99.63)
  3-Vinylcatechol + Oxygen <=> 2-Hydroxy-6-oxoocta-2,4,7-trienoate (R05404, EC 1.13.11.2)
  2-Aminophenol + Oxygen <=> 2-Aminomuconate semialdehyde (R05405, EC 1.13.11.74)
  4-Chlorocatechol + Oxygen <=> 5-Chloro-2-hydroxymuconic semialdehyde (R05406, EC 1.13.11.2)
  3,5-Dichlorocatechol + Oxygen <=> 2,4-Dichloro-cis,cis-muconate (R05407, EC 1.13.11.-)
  2,6-Dichlorohydroquinone + Oxygen + H2O <=> 2-Chloromaleylacetate + Hydrochloric acid (R05408, EC 1.13.11.-)
  3,6-Dichlorocatechol + Oxygen <=> 2,5-Dichloro-cis,cis-muconate (R05409, EC 1.13.11.-)
  3,4-Dihydroxyfluorene + Oxygen <=> 2-Hydroxy-4-(1-oxo-1,3-dihydro-2H-inden-2-ylidene)-but-2-enoic acid (R05410, EC 1.13.11.-)
  2,2',3-Trihydroxybiphenyl + Oxygen <=> 2-Hydroxy-6-oxo-6-(2-hydroxyphenyl)-hexa-2,4-dienoate (R05411, EC 1.13.11.-)
  1,2-Dihydroxyfluorene + Oxygen <=> 2-Hydroxy-4-(2-oxo-1,3-dihydro-2H-inden-1-ylidene)but-2-enoic acid (R05412, EC 1.13.11.-)
  2,2',3-Trihydroxydiphenylether + Oxygen <=> 2-Hydroxy-6-oxo-6-(2-hydroxyphenoxy)-hexa-2,4-dienoate (R05413, EC 1.13.11.-)
  Carbazole + Oxygen + NADH + H+ <=> 2'-Aminobiphenyl-2,3-diol + NAD+ (R05414, EC 1.14.12.22)
  2'-Aminobiphenyl-2,3-diol + Oxygen <=> 2-Hydroxy-6-oxo-(2'-aminophenyl)-hexa-2,4-dienoate (R05415, EC 1.13.11.-)
  3-Ethylcatechol + Oxygen <=> 2-Hydroxy-6-oxo-octa-2,4-dienoate + H+ (R05416, EC 1.13.11.-)
  Styrene + Oxygen + NADH + H+ <=> Styrene-cis-2,3-dihydrodiol + NAD+ (R05417, EC 1.14.12.-)
  2,4,5-Trichlorophenoxyacetic acid + Oxygen + NADH + H+ <=> 2,4,5-Trichlorophenol + Glyoxylate + NAD+ + H2O (R05418, EC 1.14.13.-)
  2,4-Dichlorophenoxyacetate + 2-Oxoglutarate + Oxygen <=> 2,4-Dichlorophenol + Glyoxylate + Succinate + CO2 (R05419, EC 1.14.11.-)
  Fluorene + Oxygen + NADH + H+ <=> Fluoren-9-ol + NAD+ + H2O (R05422, EC 1.14.12.12, 1.14.12.-)
  Fluorene + Oxygen + NADH + H+ <=> (+)-(3S,4R)-cis-3,4-Dihydroxy-3,4-dihydrofluorene + NAD+ (R05423, EC 1.14.12.12)
  Ethylbenzene + Oxygen + NADH + H+ <=> (S)-1-Phenylethanol + NAD+ + H2O (R05425, EC 1.14.12.12)
  (S)-1-Phenylethanol + Oxygen + NADH + H+ <=> Acetophenone + NAD+ + 2 H2O (R05426, EC 1.14.12.12)
  2 Acetophenone + Oxygen <=> 2 2-Hydroxyacetophenone (R05427, EC 1.14.12.12)
  o-Toluate + Oxygen + NADH + H+ <=> 1,2-Dihydroxy-6-methylcyclohexa-3,5-dienecarboxylate + NAD+ (R05428, EC 1.14.12.-)
  1,4-Dichlorobenzene + Oxygen + NADH + H+ <=> 3,6-Dichloro-cis-1,2-dihydroxycyclohexa-3,5-diene + NAD+ (R05429, EC 1.14.12.26)
  2 Indanone + Oxygen + 2 NADH + 2 H+ <=> 2 Dihydrocoumarin + 2 NAD+ (R05430, EC 1.14.12.-)
  2 Indanone + Oxygen + 2 NADH + 2 H+ <=> 2 3-Hydroxy-1-indanone + 2 NAD+ (R05431, EC 1.14.12.-)
  2 Indanone + Oxygen + 2 NADPH + 2 H+ <=> 2 Dihydrocoumarin + 2 NADP+ (R05432, EC 1.14.12.-)
  2 Indanone + Oxygen + 2 NADPH + 2 H+ <=> 2 3-Hydroxy-1-indanone + 2 NADP+ (R05433, EC 1.14.12.-)
  Dibenzofuran + Oxygen + NADH + H+ <=> 2,2',3-Trihydroxybiphenyl + NAD+ (R05434, EC 1.14.12.-)
  Fluoren-9-one + Oxygen + 2 NADH <=> 3,4-Dihydroxy-3,4-dihydro-9-fluorenone + 2 NAD+ (R05435, EC 1.14.12.-)
  Fluoren-9-one + Oxygen + 2 NADPH <=> 3,4-Dihydroxy-3,4-dihydro-9-fluorenone + 2 NADP+ (R05436, EC 1.14.12.-)
  2 2-Indanone + Oxygen + 2 NADH + 2 H+ <=> 2 3-Isochromanone + 2 NAD+ (R05437, EC 1.14.12.-)
  2 2-Indanone + Oxygen + 2 NADPH + 2 H+ <=> 2 3-Isochromanone + 2 NADP+ (R05438, EC 1.14.12.-)
  Dibenzo-p-dioxin + Oxygen + NADH + H+ <=> 2,2',3-Trihydroxydiphenylether + NAD+ (R05439, EC 1.14.12.-)
  Ethylbenzene + Oxygen + NADH + H+ <=> cis-1,2-Dihydro-3-ethylcatechol + NAD+ (R05440, EC 1.14.12.-)
  4-Chlorophenol + Oxygen + NADPH + H+ <=> 4-Chlorocatechol + NADP+ + H2O (R05441, EC 1.14.13.20)
  o-Xylene + Oxygen + 2 Reduced ferredoxin + 2 H+ <=> 2-Methylbenzyl alcohol + 2 Oxidized ferredoxin + H2O (R05442, EC 1.14.15.26)
  m-Xylene + Oxygen + 2 Reduced ferredoxin + 2 H+ <=> 3-Methylbenzyl alcohol + 2 Oxidized ferredoxin + H2O (R05443, EC 1.14.15.26)
  Ethylene + Oxygen + NADH + H+ <=> Ethylene oxide + NAD+ + H2O (R05444, EC 1.14.13.69)
  2,5-Dichlorohydroquinone + FADH2 + Oxygen <=> 5-Chloro-2-hydroxy-p-benzoquinone + FAD + H2O + Cl- (R05446, EC 1.14.14.-)
  2,4,5-Trichlorophenol + FADH2 + Oxygen <=> 2,5-Dichloro-p-benzoquinone + FAD + H2O + Cl- (R05447, EC 1.14.14.-)
  2,6-Dichlorophenol + Oxygen + NADH + H+ <=> 2,6-Dichlorohydroquinone + NAD+ + H2O (R05448, EC 1.14.13.-)
  2,4,6-Trichlorophenol + FADH2 + Oxygen <=> 2,6-Dichloro-p-benzoquinone + FAD + H2O + Cl- (R05449, EC 1.14.14.173, 1.14.14.-)
  2-Hydroxyphenylacetate + Oxygen + NADH + H+ <=> Homogentisate + NAD+ + H2O (R05450, EC 1.14.13.-)
  4-Hydroxy-6-methylpretetramide + NADPH + Oxygen + H+ <=> 4-Keto-anhydrotetracycline + NADP+ + H2O (R05462, EC 1.14.13.233)
  6-Methylpretetramide + NADPH + Oxygen + H+ <=> 4-Hydroxy-6-methylpretetramide + NADP+ + H2O (R05463, EC 1.14.13.232)
  Deoxyguanidinoproclavaminic acid + 2-Oxoglutarate + Oxygen <=> Guanidinoproclavaminic acid + Succinate + CO2 (R05466, EC 1.14.11.21)
  Proclavaminic acid + Oxygen + 2-Oxoglutarate <=> Dihydroclavaminic acid + CO2 + Succinate + H2O (R05468, EC 1.14.11.21)
  Dihydroclavaminic acid + Oxygen + 2-Oxoglutarate <=> Clavaminic acid + Succinate + CO2 + H2O (R05469, EC 1.14.11.21)
  1,1-Dichloro-2,2-bis(4-chlorophenyl)ethylene + NADH + H+ + Oxygen <=> cis-3-[2,2-Dichloro-1-(4-chlorophenyl)vinyl]-6-chlorocyclohexa-3,5-diene-1,2-diol + NAD+ (R05475, EC 1.14.12.-)
  Phenylacetic acid + [Reduced NADPH---hemoprotein reductase] + Oxygen <=> 2-Hydroxyphenylacetate + [Oxidized NADPH---hemoprotein reductase] + H2O (R05487, EC 1.14.14.54)
  Styrene + FADH2 + Oxygen <=> (S)-2-Phenyloxirane + FAD + H2O (R05488, EC 1.14.14.11)
  DDT + Oxygen <=> cis-2,3-Dihydrodiol 1,1,1-trichloro-2,2-bis(4'-chlorophenyl)ethane (R05492, EC 1.14.99.-)
  4-Chlorophenoxyacetate + 2-Oxoglutarate + Oxygen <=> 4-Chlorophenol + Glyoxylate + Succinate + CO2 (R05493, EC 1.14.11.-)
  Erythromycin + Oxygen <=> Erythromycin E + H2O (R05519)
  Erythromycin B + NADPH + H+ + Oxygen <=> Erythromycin + NADP+ + H2O (R05521, EC 1.14.13.154)
  Erythromycin D + NADPH + H+ + Oxygen <=> Erythromycin C + NADP+ + H2O (R05522, EC 1.14.13.154)
